Pathway figure: Gene ontology enrichment analysis of co-upregulated DEGs in both systemic sclerosis and lung cancer
Paper: Integrative genomic expression analysis reveals stable differences between lung cancer and systemic sclerosis. Heng Li, et al. BMC Cancer. 2021;21:259. PMC7944918, F8
Text mining of the figure suggests these Homo sapiens genes: TLR2, RAC1, IL6, TOLLIP, TLR6, FADD, TIRAP, NEB, LBP, CD14, TAB2, 100187907, TLR4, TRAF6, CD40, CD6, CTSK, TLR9, TRAF3

Caption: a Gene ontology enrichment analysis of co-upregulated DEGs in both systemic sclerosis and lung cancer. b Integrated network analysis reveals a core position of innate immunity among all pathways. c KEGG pathway mapping of co-upregulated DEGs in both systemic sclerosis and lung cancer
